4-(5-benzo(1,3)dioxol-5-yl-4-pyridin-2-yl-1H-imidazol-2-yl)benzamide (part 4 of 119)
Homo sapiens, Comparative Toxicogenomics Database, MeSH C459179

- [NOG protein co-treated with Phenylmercuric Acetate co-treated with dorsomorphin co-treated with 4-(5-benzo(1,3)dioxol-5-yl-4-pyridin-2-yl-1H-imidazol-2-yl)benzamide] results in increased expression of AK4 mRNA (PMID 27188386)
- [NOG protein co-treated with Valproic Acid co-treated with dorsomorphin co-treated with 4-(5-benzo(1,3)dioxol-5-yl-4-pyridin-2-yl-1H-imidazol-2-yl)benzamide] results in increased expression of AK4 mRNA (PMID 27188386)
- [NOG protein co-treated with Phenylmercuric Acetate co-treated with dorsomorphin co-treated with 4-(5-benzo(1,3)dioxol-5-yl-4-pyridin-2-yl-1H-imidazol-2-yl)benzamide] results in decreased expression of AK5 mRNA (PMID 27188386)
- [NOG protein co-treated with Phenylmercuric Acetate co-treated with dorsomorphin co-treated with 4-(5-benzo(1,3)dioxol-5-yl-4-pyridin-2-yl-1H-imidazol-2-yl)benzamide] results in decreased expression of AK7 mRNA (PMID 27188386)
- [NOG protein co-treated with Valproic Acid co-treated with dorsomorphin co-treated with 4-(5-benzo(1,3)dioxol-5-yl-4-pyridin-2-yl-1H-imidazol-2-yl)benzamide] results in increased expression of AK9 mRNA (PMID 27188386)
- [NOG protein co-treated with Vorinostat co-treated with dorsomorphin co-treated with 4-(5-benzo(1,3)dioxol-5-yl-4-pyridin-2-yl-1H-imidazol-2-yl)benzamide] results in increased expression of AK9 mRNA (PMID 27188386)
- [NOG protein co-treated with entinostat co-treated with dorsomorphin co-treated with 4-(5-benzo(1,3)dioxol-5-yl-4-pyridin-2-yl-1H-imidazol-2-yl)benzamide] results in increased expression of AKAP1 mRNA (PMID 27188386)
- [NOG protein co-treated with Phenylmercuric Acetate co-treated with dorsomorphin co-treated with 4-(5-benzo(1,3)dioxol-5-yl-4-pyridin-2-yl-1H-imidazol-2-yl)benzamide] results in increased expression of AKAP10 mRNA (PMID 27188386)
- [LDN 193189 co-treated with 4-(5-benzo(1,3)dioxol-5-yl-4-pyridin-2-yl-1H-imidazol-2-yl)benzamide co-treated with FGF2 protein] results in decreased expression of AKAP12 protein (PMID 37664457)
- [NOG protein co-treated with Panobinostat co-treated with dorsomorphin co-treated with 4-(5-benzo(1,3)dioxol-5-yl-4-pyridin-2-yl-1H-imidazol-2-yl)benzamide] results in decreased expression of AKAP12 mRNA (PMID 27188386)
- [NOG protein co-treated with trichostatin A co-treated with dorsomorphin co-treated with 4-(5-benzo(1,3)dioxol-5-yl-4-pyridin-2-yl-1H-imidazol-2-yl)benzamide] results in decreased expression of AKAP12 mRNA (PMID 27188386)
- [NOG protein co-treated with Phenylmercuric Acetate co-treated with dorsomorphin co-treated with 4-(5-benzo(1,3)dioxol-5-yl-4-pyridin-2-yl-1H-imidazol-2-yl)benzamide] results in increased expression of AKAP19 mRNA (PMID 27188386)
- [NOG protein co-treated with Valproic Acid co-treated with dorsomorphin co-treated with 4-(5-benzo(1,3)dioxol-5-yl-4-pyridin-2-yl-1H-imidazol-2-yl)benzamide] results in decreased expression of AKAP8L mRNA (PMID 27188386)
- [NOG protein co-treated with trichostatin A co-treated with dorsomorphin co-treated with 4-(5-benzo(1,3)dioxol-5-yl-4-pyridin-2-yl-1H-imidazol-2-yl)benzamide] results in decreased expression of AKAP9 mRNA (PMID 27188386)
- [NOG protein co-treated with Valproic Acid co-treated with dorsomorphin co-treated with 4-(5-benzo(1,3)dioxol-5-yl-4-pyridin-2-yl-1H-imidazol-2-yl)benzamide] results in decreased expression of AKAP9 mRNA (PMID 27188386)
- [NOG protein co-treated with Valproic Acid co-treated with dorsomorphin co-treated with 4-(5-benzo(1,3)dioxol-5-yl-4-pyridin-2-yl-1H-imidazol-2-yl)benzamide] results in increased expression of AKR1B1 mRNA (PMID 27188386)
- [NOG protein co-treated with Phenylmercuric Acetate co-treated with dorsomorphin co-treated with 4-(5-benzo(1,3)dioxol-5-yl-4-pyridin-2-yl-1H-imidazol-2-yl)benzamide] results in increased expression of AKR1B10 mRNA (PMID 27188386)
- [NOG protein co-treated with mercuric bromide co-treated with dorsomorphin co-treated with 4-(5-benzo(1,3)dioxol-5-yl-4-pyridin-2-yl-1H-imidazol-2-yl)benzamide] results in increased expression of AKR1C1 mRNA (PMID 27188386)
- [NOG protein co-treated with p-Chloromercuribenzoic Acid co-treated with dorsomorphin co-treated with 4-(5-benzo(1,3)dioxol-5-yl-4-pyridin-2-yl-1H-imidazol-2-yl)benzamide] results in increased expression of AKR1C1 mRNA (PMID 27188386)
- [NOG protein co-treated with Phenylmercuric Acetate co-treated with dorsomorphin co-treated with 4-(5-benzo(1,3)dioxol-5-yl-4-pyridin-2-yl-1H-imidazol-2-yl)benzamide] results in increased expression of AKR1C1 mRNA (PMID 27188386)
- [NOG protein co-treated with trichostatin A co-treated with dorsomorphin co-treated with 4-(5-benzo(1,3)dioxol-5-yl-4-pyridin-2-yl-1H-imidazol-2-yl)benzamide] results in increased expression of AKR1C1 mRNA (PMID 27188386)
- [NOG protein co-treated with Valproic Acid co-treated with dorsomorphin co-treated with 4-(5-benzo(1,3)dioxol-5-yl-4-pyridin-2-yl-1H-imidazol-2-yl)benzamide] results in increased expression of AKR1C1 mRNA (PMID 27188386)
- [NOG protein co-treated with Vorinostat co-treated with dorsomorphin co-treated with 4-(5-benzo(1,3)dioxol-5-yl-4-pyridin-2-yl-1H-imidazol-2-yl)benzamide] results in increased expression of AKR1C1 mRNA (PMID 27188386)
- [NOG protein co-treated with mercuric bromide co-treated with dorsomorphin co-treated with 4-(5-benzo(1,3)dioxol-5-yl-4-pyridin-2-yl-1H-imidazol-2-yl)benzamide] results in increased expression of AKR1C2 mRNA (PMID 27188386)
- [NOG protein co-treated with p-Chloromercuribenzoic Acid co-treated with dorsomorphin co-treated with 4-(5-benzo(1,3)dioxol-5-yl-4-pyridin-2-yl-1H-imidazol-2-yl)benzamide] results in increased expression of AKR1C2 mRNA (PMID 27188386)
- [NOG protein co-treated with Phenylmercuric Acetate co-treated with dorsomorphin co-treated with 4-(5-benzo(1,3)dioxol-5-yl-4-pyridin-2-yl-1H-imidazol-2-yl)benzamide] results in increased expression of AKR1C2 mRNA (PMID 27188386)
- [NOG protein co-treated with trichostatin A co-treated with dorsomorphin co-treated with 4-(5-benzo(1,3)dioxol-5-yl-4-pyridin-2-yl-1H-imidazol-2-yl)benzamide] results in increased expression of AKR1C2 mRNA (PMID 27188386)
- [NOG protein co-treated with Valproic Acid co-treated with dorsomorphin co-treated with 4-(5-benzo(1,3)dioxol-5-yl-4-pyridin-2-yl-1H-imidazol-2-yl)benzamide] results in increased expression of AKR1C2 mRNA (PMID 27188386)
- [NOG protein co-treated with Vorinostat co-treated with dorsomorphin co-treated with 4-(5-benzo(1,3)dioxol-5-yl-4-pyridin-2-yl-1H-imidazol-2-yl)benzamide] results in increased expression of AKR1C2 mRNA (PMID 27188386)
- [NOG protein co-treated with mercuric bromide co-treated with dorsomorphin co-treated with 4-(5-benzo(1,3)dioxol-5-yl-4-pyridin-2-yl-1H-imidazol-2-yl)benzamide] results in increased expression of AKR1C3 mRNA (PMID 27188386)
- [NOG protein co-treated with p-Chloromercuribenzoic Acid co-treated with dorsomorphin co-treated with 4-(5-benzo(1,3)dioxol-5-yl-4-pyridin-2-yl-1H-imidazol-2-yl)benzamide] results in increased expression of AKR1C3 mRNA (PMID 27188386)
- [NOG protein co-treated with Phenylmercuric Acetate co-treated with dorsomorphin co-treated with 4-(5-benzo(1,3)dioxol-5-yl-4-pyridin-2-yl-1H-imidazol-2-yl)benzamide] results in increased expression of AKR1C3 mRNA (PMID 27188386)
- [NOG protein co-treated with Valproic Acid co-treated with dorsomorphin co-treated with 4-(5-benzo(1,3)dioxol-5-yl-4-pyridin-2-yl-1H-imidazol-2-yl)benzamide] results in increased expression of AKR1C3 mRNA (PMID 27188386)
- [NOG protein co-treated with Valproic Acid co-treated with dorsomorphin co-treated with 4-(5-benzo(1,3)dioxol-5-yl-4-pyridin-2-yl-1H-imidazol-2-yl)benzamide] results in increased expression of AKR1E2 mRNA (PMID 27188386)
- 4-(5-benzo(1,3)dioxol-5-yl-4-pyridin-2-yl-1H-imidazol-2-yl)benzamide inhibits the reaction [[Cadmium Chloride results in increased abundance of Cadmium] which results in increased phosphorylation of AKT1 protein] (PMID 30804470)
- 4-(5-benzo(1,3)dioxol-5-yl-4-pyridin-2-yl-1H-imidazol-2-yl)benzamide inhibits the reaction [nickel monoxide analog results in increased phosphorylation of AKT1 protein] (PMID 33895847)
- [NOG protein co-treated with Valproic Acid co-treated with dorsomorphin co-treated with 4-(5-benzo(1,3)dioxol-5-yl-4-pyridin-2-yl-1H-imidazol-2-yl)benzamide] results in decreased expression of AKT2 mRNA (PMID 27188386)
- [NOG protein co-treated with entinostat co-treated with dorsomorphin co-treated with 4-(5-benzo(1,3)dioxol-5-yl-4-pyridin-2-yl-1H-imidazol-2-yl)benzamide] results in decreased expression of AKT3 mRNA (PMID 27188386)
- [NOG protein co-treated with methylmercuric chloride co-treated with dorsomorphin co-treated with 4-(5-benzo(1,3)dioxol-5-yl-4-pyridin-2-yl-1H-imidazol-2-yl)benzamide] results in decreased expression of AKT3 mRNA (PMID 27188386)
- [NOG protein co-treated with trichostatin A co-treated with dorsomorphin co-treated with 4-(5-benzo(1,3)dioxol-5-yl-4-pyridin-2-yl-1H-imidazol-2-yl)benzamide] results in decreased expression of AKT3 mRNA (PMID 27188386)
- [NOG protein co-treated with trichostatin A co-treated with dorsomorphin co-treated with 4-(5-benzo(1,3)dioxol-5-yl-4-pyridin-2-yl-1H-imidazol-2-yl)benzamide] results in decreased expression of ALAD mRNA (PMID 27188386)
- [NOG protein co-treated with mercuric bromide co-treated with dorsomorphin co-treated with 4-(5-benzo(1,3)dioxol-5-yl-4-pyridin-2-yl-1H-imidazol-2-yl)benzamide] results in increased expression of ALCAM mRNA (PMID 27188386)
- [NOG protein co-treated with Panobinostat co-treated with dorsomorphin co-treated with 4-(5-benzo(1,3)dioxol-5-yl-4-pyridin-2-yl-1H-imidazol-2-yl)benzamide] results in increased expression of ALCAM mRNA (PMID 27188386)
- [NOG protein co-treated with Phenylmercuric Acetate co-treated with dorsomorphin co-treated with 4-(5-benzo(1,3)dioxol-5-yl-4-pyridin-2-yl-1H-imidazol-2-yl)benzamide] results in increased expression of ALCAM mRNA (PMID 27188386)
- [NOG protein co-treated with trichostatin A co-treated with dorsomorphin co-treated with 4-(5-benzo(1,3)dioxol-5-yl-4-pyridin-2-yl-1H-imidazol-2-yl)benzamide] results in increased expression of ALCAM mRNA (PMID 27188386)
- [NOG protein co-treated with Valproic Acid co-treated with dorsomorphin co-treated with 4-(5-benzo(1,3)dioxol-5-yl-4-pyridin-2-yl-1H-imidazol-2-yl)benzamide] results in increased expression of ALCAM mRNA (PMID 27188386)
- [NOG protein co-treated with Vorinostat co-treated with dorsomorphin co-treated with 4-(5-benzo(1,3)dioxol-5-yl-4-pyridin-2-yl-1H-imidazol-2-yl)benzamide] results in increased expression of ALCAM mRNA (PMID 27188386)
- [LDN 193189 co-treated with 4-(5-benzo(1,3)dioxol-5-yl-4-pyridin-2-yl-1H-imidazol-2-yl)benzamide co-treated with FGF2 protein] results in increased expression of ALDH16A1 protein (PMID 37664457)
- [LDN 193189 co-treated with 4-(5-benzo(1,3)dioxol-5-yl-4-pyridin-2-yl-1H-imidazol-2-yl)benzamide co-treated with FGF2 protein] results in decreased expression of ALDH18A1 protein (PMID 37664457)
- [Chir 99021 co-treated with 4-(5-benzo(1,3)dioxol-5-yl-4-pyridin-2-yl-1H-imidazol-2-yl)benzamide co-treated with Tretinoin] results in increased expression of ALDH1A2 mRNA (PMID 31711903)
- [Chir 99021 co-treated with 4-(5-benzo(1,3)dioxol-5-yl-4-pyridin-2-yl-1H-imidazol-2-yl)benzamide] results in increased expression of ALDH1A2 mRNA (PMID 31711903)
- [NOG protein co-treated with entinostat co-treated with dorsomorphin co-treated with 4-(5-benzo(1,3)dioxol-5-yl-4-pyridin-2-yl-1H-imidazol-2-yl)benzamide] results in decreased expression of ALDH1A2 mRNA (PMID 27188386)
- [NOG protein co-treated with Panobinostat co-treated with dorsomorphin co-treated with 4-(5-benzo(1,3)dioxol-5-yl-4-pyridin-2-yl-1H-imidazol-2-yl)benzamide] results in decreased expression of ALDH1A2 mRNA (PMID 27188386)
- [NOG protein co-treated with Phenylmercuric Acetate co-treated with dorsomorphin co-treated with 4-(5-benzo(1,3)dioxol-5-yl-4-pyridin-2-yl-1H-imidazol-2-yl)benzamide] results in decreased expression of ALDH1A2 mRNA (PMID 27188386)
- [NOG protein co-treated with Valproic Acid co-treated with dorsomorphin co-treated with 4-(5-benzo(1,3)dioxol-5-yl-4-pyridin-2-yl-1H-imidazol-2-yl)benzamide] results in decreased expression of ALDH1A2 mRNA (PMID 27188386)
- [NOG protein co-treated with entinostat co-treated with dorsomorphin co-treated with 4-(5-benzo(1,3)dioxol-5-yl-4-pyridin-2-yl-1H-imidazol-2-yl)benzamide] results in increased expression of ALDH1A3 mRNA (PMID 27188386)
- [NOG protein co-treated with mercuric bromide co-treated with dorsomorphin co-treated with 4-(5-benzo(1,3)dioxol-5-yl-4-pyridin-2-yl-1H-imidazol-2-yl)benzamide] results in increased expression of ALDH1A3 mRNA (PMID 27188386)
- [NOG protein co-treated with Panobinostat co-treated with dorsomorphin co-treated with 4-(5-benzo(1,3)dioxol-5-yl-4-pyridin-2-yl-1H-imidazol-2-yl)benzamide] results in increased expression of ALDH1A3 mRNA (PMID 27188386)
- [NOG protein co-treated with Phenylmercuric Acetate co-treated with dorsomorphin co-treated with 4-(5-benzo(1,3)dioxol-5-yl-4-pyridin-2-yl-1H-imidazol-2-yl)benzamide] results in increased expression of ALDH1A3 mRNA (PMID 27188386)
- [NOG protein co-treated with trichostatin A co-treated with dorsomorphin co-treated with 4-(5-benzo(1,3)dioxol-5-yl-4-pyridin-2-yl-1H-imidazol-2-yl)benzamide] results in increased expression of ALDH1A3 mRNA (PMID 27188386)
- [NOG protein co-treated with Vorinostat co-treated with dorsomorphin co-treated with 4-(5-benzo(1,3)dioxol-5-yl-4-pyridin-2-yl-1H-imidazol-2-yl)benzamide] results in increased expression of ALDH1A3 mRNA (PMID 27188386)
- [NOG protein co-treated with entinostat co-treated with dorsomorphin co-treated with 4-(5-benzo(1,3)dioxol-5-yl-4-pyridin-2-yl-1H-imidazol-2-yl)benzamide] results in increased expression of ALDH1B1 mRNA (PMID 27188386)
- [NOG protein co-treated with entinostat co-treated with dorsomorphin co-treated with 4-(5-benzo(1,3)dioxol-5-yl-4-pyridin-2-yl-1H-imidazol-2-yl)benzamide] results in increased expression of ALDH1L2 mRNA (PMID 27188386)
- [NOG protein co-treated with mercuric bromide co-treated with dorsomorphin co-treated with 4-(5-benzo(1,3)dioxol-5-yl-4-pyridin-2-yl-1H-imidazol-2-yl)benzamide] results in increased expression of ALDH1L2 mRNA (PMID 27188386)
- [NOG protein co-treated with Panobinostat co-treated with dorsomorphin co-treated with 4-(5-benzo(1,3)dioxol-5-yl-4-pyridin-2-yl-1H-imidazol-2-yl)benzamide] results in increased expression of ALDH1L2 mRNA (PMID 27188386)
- [NOG protein co-treated with Phenylmercuric Acetate co-treated with dorsomorphin co-treated with 4-(5-benzo(1,3)dioxol-5-yl-4-pyridin-2-yl-1H-imidazol-2-yl)benzamide] results in increased expression of ALDH1L2 mRNA (PMID 27188386)
- [NOG protein co-treated with Valproic Acid co-treated with dorsomorphin co-treated with 4-(5-benzo(1,3)dioxol-5-yl-4-pyridin-2-yl-1H-imidazol-2-yl)benzamide] results in increased expression of ALDH1L2 mRNA (PMID 27188386)
- [NOG protein co-treated with trichostatin A co-treated with dorsomorphin co-treated with 4-(5-benzo(1,3)dioxol-5-yl-4-pyridin-2-yl-1H-imidazol-2-yl)benzamide] results in decreased expression of ALDH2 mRNA (PMID 27188386)
- [NOG protein co-treated with Valproic Acid co-treated with dorsomorphin co-treated with 4-(5-benzo(1,3)dioxol-5-yl-4-pyridin-2-yl-1H-imidazol-2-yl)benzamide] results in decreased expression of ALDH2 mRNA (PMID 27188386)
- [NOG protein co-treated with Vorinostat co-treated with dorsomorphin co-treated with 4-(5-benzo(1,3)dioxol-5-yl-4-pyridin-2-yl-1H-imidazol-2-yl)benzamide] results in decreased expression of ALDH2 mRNA (PMID 27188386)
- [NOG protein co-treated with trichostatin A co-treated with dorsomorphin co-treated with 4-(5-benzo(1,3)dioxol-5-yl-4-pyridin-2-yl-1H-imidazol-2-yl)benzamide] results in decreased expression of ALDH3A2 mRNA (PMID 27188386)
- [NOG protein co-treated with mercuric bromide co-treated with dorsomorphin co-treated with 4-(5-benzo(1,3)dioxol-5-yl-4-pyridin-2-yl-1H-imidazol-2-yl)benzamide] results in increased expression of ALDH3B2 mRNA (PMID 27188386)
- [NOG protein co-treated with Valproic Acid co-treated with dorsomorphin co-treated with 4-(5-benzo(1,3)dioxol-5-yl-4-pyridin-2-yl-1H-imidazol-2-yl)benzamide] results in increased expression of ALDH3B2 mRNA (PMID 27188386)
- [LDN 193189 co-treated with 4-(5-benzo(1,3)dioxol-5-yl-4-pyridin-2-yl-1H-imidazol-2-yl)benzamide co-treated with FGF2 protein] results in increased expression of ALDH4A1 protein (PMID 37664457)
- [NOG protein co-treated with Valproic Acid co-treated with dorsomorphin co-treated with 4-(5-benzo(1,3)dioxol-5-yl-4-pyridin-2-yl-1H-imidazol-2-yl)benzamide] results in decreased expression of ALDH5A1 mRNA (PMID 27188386)
- [LDN 193189 co-treated with 4-(5-benzo(1,3)dioxol-5-yl-4-pyridin-2-yl-1H-imidazol-2-yl)benzamide co-treated with FGF2 protein] results in increased expression of ALDH6A1 protein (PMID 37664457)
- [LDN 193189 co-treated with 4-(5-benzo(1,3)dioxol-5-yl-4-pyridin-2-yl-1H-imidazol-2-yl)benzamide co-treated with FGF2 protein] results in increased expression of ALDH7A1 protein (PMID 37664457)
- [NOG protein co-treated with Valproic Acid co-treated with dorsomorphin co-treated with 4-(5-benzo(1,3)dioxol-5-yl-4-pyridin-2-yl-1H-imidazol-2-yl)benzamide] results in increased expression of ALDH8A1 mRNA (PMID 27188386)
- [LDN 193189 co-treated with 4-(5-benzo(1,3)dioxol-5-yl-4-pyridin-2-yl-1H-imidazol-2-yl)benzamide co-treated with FGF2 protein] results in increased expression of ALDH9A1 protein (PMID 37664457)
- [LDN 193189 co-treated with 4-(5-benzo(1,3)dioxol-5-yl-4-pyridin-2-yl-1H-imidazol-2-yl)benzamide co-treated with EGF protein co-treated with FGF2 protein] results in decreased expression of ALDOA mRNA (PMID 34480604)
- [LDN 193189 co-treated with 4-(5-benzo(1,3)dioxol-5-yl-4-pyridin-2-yl-1H-imidazol-2-yl)benzamide co-treated with FGF2 protein] results in decreased expression of ALDOA protein (PMID 37664457)
- [LDN 193189 co-treated with 4-(5-benzo(1,3)dioxol-5-yl-4-pyridin-2-yl-1H-imidazol-2-yl)benzamide co-treated with FGF2 protein] results in decreased expression of ALDOC protein (PMID 37664457)
- [NOG protein co-treated with p-Chloromercuribenzoic Acid co-treated with dorsomorphin co-treated with 4-(5-benzo(1,3)dioxol-5-yl-4-pyridin-2-yl-1H-imidazol-2-yl)benzamide] results in decreased expression of ALDOC mRNA (PMID 27188386)
- [NOG protein co-treated with Phenylmercuric Acetate co-treated with dorsomorphin co-treated with 4-(5-benzo(1,3)dioxol-5-yl-4-pyridin-2-yl-1H-imidazol-2-yl)benzamide] results in decreased expression of ALDOC mRNA (PMID 27188386)
- [NOG protein co-treated with Phenylmercuric Acetate co-treated with dorsomorphin co-treated with 4-(5-benzo(1,3)dioxol-5-yl-4-pyridin-2-yl-1H-imidazol-2-yl)benzamide] results in decreased expression of ALG10B mRNA (PMID 27188386)
- [NOG protein co-treated with Valproic Acid co-treated with dorsomorphin co-treated with 4-(5-benzo(1,3)dioxol-5-yl-4-pyridin-2-yl-1H-imidazol-2-yl)benzamide] results in decreased expression of ALG10B mRNA (PMID 27188386)
- [NOG protein co-treated with Valproic Acid co-treated with dorsomorphin co-treated with 4-(5-benzo(1,3)dioxol-5-yl-4-pyridin-2-yl-1H-imidazol-2-yl)benzamide] results in decreased expression of ALG13 mRNA (PMID 27188386)
- [NOG protein co-treated with Valproic Acid co-treated with dorsomorphin co-treated with 4-(5-benzo(1,3)dioxol-5-yl-4-pyridin-2-yl-1H-imidazol-2-yl)benzamide] results in increased expression of ALG13 mRNA (PMID 27188386)
- [NOG protein co-treated with entinostat co-treated with dorsomorphin co-treated with 4-(5-benzo(1,3)dioxol-5-yl-4-pyridin-2-yl-1H-imidazol-2-yl)benzamide] results in increased expression of ALKAL2 mRNA (PMID 27188386)
- [NOG protein co-treated with mercuric bromide co-treated with dorsomorphin co-treated with 4-(5-benzo(1,3)dioxol-5-yl-4-pyridin-2-yl-1H-imidazol-2-yl)benzamide] results in increased expression of ALKAL2 mRNA (PMID 27188386)
- [NOG protein co-treated with Panobinostat co-treated with dorsomorphin co-treated with 4-(5-benzo(1,3)dioxol-5-yl-4-pyridin-2-yl-1H-imidazol-2-yl)benzamide] results in increased expression of ALKAL2 mRNA (PMID 27188386)
- [NOG protein co-treated with Phenylmercuric Acetate co-treated with dorsomorphin co-treated with 4-(5-benzo(1,3)dioxol-5-yl-4-pyridin-2-yl-1H-imidazol-2-yl)benzamide] results in increased expression of ALKAL2 mRNA (PMID 27188386)
- [NOG protein co-treated with trichostatin A co-treated with dorsomorphin co-treated with 4-(5-benzo(1,3)dioxol-5-yl-4-pyridin-2-yl-1H-imidazol-2-yl)benzamide] results in increased expression of ALKAL2 mRNA (PMID 27188386)
- [NOG protein co-treated with Valproic Acid co-treated with dorsomorphin co-treated with 4-(5-benzo(1,3)dioxol-5-yl-4-pyridin-2-yl-1H-imidazol-2-yl)benzamide] results in increased expression of ALKAL2 mRNA (PMID 27188386)
- [NOG protein co-treated with Valproic Acid co-treated with dorsomorphin co-treated with 4-(5-benzo(1,3)dioxol-5-yl-4-pyridin-2-yl-1H-imidazol-2-yl)benzamide] results in increased expression of ALKBH8 mRNA (PMID 27188386)
- [NOG protein co-treated with Phenylmercuric Acetate co-treated with dorsomorphin co-treated with 4-(5-benzo(1,3)dioxol-5-yl-4-pyridin-2-yl-1H-imidazol-2-yl)benzamide] results in decreased expression of ALMS1-IT1 mRNA (PMID 27188386)
- [NOG protein co-treated with Valproic Acid co-treated with dorsomorphin co-treated with 4-(5-benzo(1,3)dioxol-5-yl-4-pyridin-2-yl-1H-imidazol-2-yl)benzamide] results in decreased expression of ALMS1-IT1 mRNA (PMID 27188386)
- [NOG protein co-treated with Valproic Acid co-treated with dorsomorphin co-treated with 4-(5-benzo(1,3)dioxol-5-yl-4-pyridin-2-yl-1H-imidazol-2-yl)benzamide] results in increased expression of ALOX5 mRNA (PMID 27188386)
- [NOG protein co-treated with mercuric bromide co-treated with dorsomorphin co-treated with 4-(5-benzo(1,3)dioxol-5-yl-4-pyridin-2-yl-1H-imidazol-2-yl)benzamide] results in increased expression of ALPK2 mRNA (PMID 27188386)
- [NOG protein co-treated with Phenylmercuric Acetate co-treated with dorsomorphin co-treated with 4-(5-benzo(1,3)dioxol-5-yl-4-pyridin-2-yl-1H-imidazol-2-yl)benzamide] results in increased expression of ALPK2 mRNA (PMID 27188386)
- [NOG protein co-treated with Valproic Acid co-treated with dorsomorphin co-treated with 4-(5-benzo(1,3)dioxol-5-yl-4-pyridin-2-yl-1H-imidazol-2-yl)benzamide] results in increased expression of ALPK2 mRNA (PMID 27188386)
- [NOG protein co-treated with trichostatin A co-treated with dorsomorphin co-treated with 4-(5-benzo(1,3)dioxol-5-yl-4-pyridin-2-yl-1H-imidazol-2-yl)benzamide] results in decreased expression of ALPK3 mRNA (PMID 27188386)
- [NOG protein co-treated with Valproic Acid co-treated with dorsomorphin co-treated with 4-(5-benzo(1,3)dioxol-5-yl-4-pyridin-2-yl-1H-imidazol-2-yl)benzamide] results in decreased expression of ALPK3 mRNA (PMID 27188386)
- 4-(5-benzo(1,3)dioxol-5-yl-4-pyridin-2-yl-1H-imidazol-2-yl)benzamide inhibits the reaction [Glucosamine analog results in increased activity of ALPL protein] (PMID 20458730)
- [NOG protein co-treated with Valproic Acid co-treated with dorsomorphin co-treated with 4-(5-benzo(1,3)dioxol-5-yl-4-pyridin-2-yl-1H-imidazol-2-yl)benzamide] results in increased expression of ALS2 mRNA (PMID 27188386)
- [NOG protein co-treated with Panobinostat co-treated with dorsomorphin co-treated with 4-(5-benzo(1,3)dioxol-5-yl-4-pyridin-2-yl-1H-imidazol-2-yl)benzamide] results in increased expression of ALX1 mRNA (PMID 27188386)
- [NOG protein co-treated with Phenylmercuric Acetate co-treated with dorsomorphin co-treated with 4-(5-benzo(1,3)dioxol-5-yl-4-pyridin-2-yl-1H-imidazol-2-yl)benzamide] results in increased expression of ALX1 mRNA (PMID 27188386)
- [NOG protein co-treated with trichostatin A co-treated with dorsomorphin co-treated with 4-(5-benzo(1,3)dioxol-5-yl-4-pyridin-2-yl-1H-imidazol-2-yl)benzamide] results in increased expression of ALX1 mRNA (PMID 27188386)
- [NOG protein co-treated with Valproic Acid co-treated with dorsomorphin co-treated with 4-(5-benzo(1,3)dioxol-5-yl-4-pyridin-2-yl-1H-imidazol-2-yl)benzamide] results in increased expression of ALX1 mRNA (PMID 27188386)
- [NOG protein co-treated with Vorinostat co-treated with dorsomorphin co-treated with 4-(5-benzo(1,3)dioxol-5-yl-4-pyridin-2-yl-1H-imidazol-2-yl)benzamide] results in increased expression of ALX1 mRNA (PMID 27188386)
- [NOG protein co-treated with Mercuric Chloride co-treated with dorsomorphin co-treated with 4-(5-benzo(1,3)dioxol-5-yl-4-pyridin-2-yl-1H-imidazol-2-yl)benzamide] results in decreased expression of AMACR mRNA (PMID 27188386)
- [NOG protein co-treated with entinostat co-treated with dorsomorphin co-treated with 4-(5-benzo(1,3)dioxol-5-yl-4-pyridin-2-yl-1H-imidazol-2-yl)benzamide] results in increased expression of AMBP mRNA (PMID 27188386)
- [NOG protein co-treated with mercuric bromide co-treated with dorsomorphin co-treated with 4-(5-benzo(1,3)dioxol-5-yl-4-pyridin-2-yl-1H-imidazol-2-yl)benzamide] results in increased expression of AMBP mRNA (PMID 27188386)
- [NOG protein co-treated with p-Chloromercuribenzoic Acid co-treated with dorsomorphin co-treated with 4-(5-benzo(1,3)dioxol-5-yl-4-pyridin-2-yl-1H-imidazol-2-yl)benzamide] results in increased expression of AMBP mRNA (PMID 27188386)
- [NOG protein co-treated with Phenylmercuric Acetate co-treated with dorsomorphin co-treated with 4-(5-benzo(1,3)dioxol-5-yl-4-pyridin-2-yl-1H-imidazol-2-yl)benzamide] results in increased expression of AMBP mRNA (PMID 27188386)
- [NOG protein co-treated with Valproic Acid co-treated with dorsomorphin co-treated with 4-(5-benzo(1,3)dioxol-5-yl-4-pyridin-2-yl-1H-imidazol-2-yl)benzamide] results in decreased expression of AMDHD1 mRNA (PMID 27188386)
- [NOG protein co-treated with mercuric bromide co-treated with dorsomorphin co-treated with 4-(5-benzo(1,3)dioxol-5-yl-4-pyridin-2-yl-1H-imidazol-2-yl)benzamide] results in increased expression of AMER2 mRNA (PMID 27188386)
- [NOG protein co-treated with Panobinostat co-treated with dorsomorphin co-treated with 4-(5-benzo(1,3)dioxol-5-yl-4-pyridin-2-yl-1H-imidazol-2-yl)benzamide] results in increased expression of AMER2 mRNA (PMID 27188386)
- [NOG protein co-treated with trichostatin A co-treated with dorsomorphin co-treated with 4-(5-benzo(1,3)dioxol-5-yl-4-pyridin-2-yl-1H-imidazol-2-yl)benzamide] results in increased expression of AMER2 mRNA (PMID 27188386)
- [NOG protein co-treated with Valproic Acid co-treated with dorsomorphin co-treated with 4-(5-benzo(1,3)dioxol-5-yl-4-pyridin-2-yl-1H-imidazol-2-yl)benzamide] results in increased expression of AMER2 mRNA (PMID 27188386)
- [NOG protein co-treated with Vorinostat co-treated with dorsomorphin co-treated with 4-(5-benzo(1,3)dioxol-5-yl-4-pyridin-2-yl-1H-imidazol-2-yl)benzamide] results in increased expression of AMER2 mRNA (PMID 27188386)
- [LDN 193189 co-treated with 4-(5-benzo(1,3)dioxol-5-yl-4-pyridin-2-yl-1H-imidazol-2-yl)benzamide co-treated with EGF protein co-treated with FGF2 protein] results in increased expression of AMHR2 mRNA (PMID 34480604)
- [NOG protein co-treated with Valproic Acid co-treated with dorsomorphin co-treated with 4-(5-benzo(1,3)dioxol-5-yl-4-pyridin-2-yl-1H-imidazol-2-yl)benzamide] results in decreased expression of AMIGO1 mRNA (PMID 27188386)
- [NOG protein co-treated with mercuric bromide co-treated with dorsomorphin co-treated with 4-(5-benzo(1,3)dioxol-5-yl-4-pyridin-2-yl-1H-imidazol-2-yl)benzamide] results in increased expression of AMIGO2 mRNA (PMID 27188386)
- [NOG protein co-treated with Panobinostat co-treated with dorsomorphin co-treated with 4-(5-benzo(1,3)dioxol-5-yl-4-pyridin-2-yl-1H-imidazol-2-yl)benzamide] results in increased expression of AMIGO2 mRNA (PMID 27188386)
- [NOG protein co-treated with Phenylmercuric Acetate co-treated with dorsomorphin co-treated with 4-(5-benzo(1,3)dioxol-5-yl-4-pyridin-2-yl-1H-imidazol-2-yl)benzamide] results in increased expression of AMIGO2 mRNA (PMID 27188386)
- [NOG protein co-treated with trichostatin A co-treated with dorsomorphin co-treated with 4-(5-benzo(1,3)dioxol-5-yl-4-pyridin-2-yl-1H-imidazol-2-yl)benzamide] results in increased expression of AMIGO2 mRNA (PMID 27188386)
- [NOG protein co-treated with Valproic Acid co-treated with dorsomorphin co-treated with 4-(5-benzo(1,3)dioxol-5-yl-4-pyridin-2-yl-1H-imidazol-2-yl)benzamide] results in increased expression of AMIGO2 mRNA (PMID 27188386)
- [NOG protein co-treated with Phenylmercuric Acetate co-treated with dorsomorphin co-treated with 4-(5-benzo(1,3)dioxol-5-yl-4-pyridin-2-yl-1H-imidazol-2-yl)benzamide] results in increased expression of AMOT mRNA (PMID 27188386)
- [NOG protein co-treated with Valproic Acid co-treated with dorsomorphin co-treated with 4-(5-benzo(1,3)dioxol-5-yl-4-pyridin-2-yl-1H-imidazol-2-yl)benzamide] results in increased expression of AMOT mRNA (PMID 27188386)
- [NOG protein co-treated with Phenylmercuric Acetate co-treated with dorsomorphin co-treated with 4-(5-benzo(1,3)dioxol-5-yl-4-pyridin-2-yl-1H-imidazol-2-yl)benzamide] results in increased expression of AMOTL1 mRNA (PMID 27188386)
- [NOG protein co-treated with Phenylmercuric Acetate co-treated with dorsomorphin co-treated with 4-(5-benzo(1,3)dioxol-5-yl-4-pyridin-2-yl-1H-imidazol-2-yl)benzamide] results in increased expression of AMOTL2 mRNA (PMID 27188386)
- [NOG protein co-treated with Phenylmercuric Acetate co-treated with dorsomorphin co-treated with 4-(5-benzo(1,3)dioxol-5-yl-4-pyridin-2-yl-1H-imidazol-2-yl)benzamide] results in decreased expression of AMPH mRNA (PMID 27188386)
- [NOG protein co-treated with trichostatin A co-treated with dorsomorphin co-treated with 4-(5-benzo(1,3)dioxol-5-yl-4-pyridin-2-yl-1H-imidazol-2-yl)benzamide] results in decreased expression of AMPH mRNA (PMID 27188386)
- [NOG protein co-treated with Phenylmercuric Acetate co-treated with dorsomorphin co-treated with 4-(5-benzo(1,3)dioxol-5-yl-4-pyridin-2-yl-1H-imidazol-2-yl)benzamide] results in decreased expression of ANAPC1 mRNA (PMID 27188386)
